caffeic acid phenethyl ester (part 2 of 2)
Rattus norvegicus, Comparative Toxicogenomics Database, MeSH C055494

- [Diethylnitrosamine co-treated with caffeic acid phenethyl ester] results in decreased expression of MXI1 mRNA (PMID 20360939)
- [Diethylnitrosamine co-treated with caffeic acid phenethyl ester] results in increased expression of MYO9A mRNA (PMID 20360939)
- [Diethylnitrosamine co-treated with caffeic acid phenethyl ester] results in decreased expression of NAT8B mRNA (PMID 20360939)
- [Diethylnitrosamine co-treated with caffeic acid phenethyl ester] results in decreased expression of NCAM1 mRNA (PMID 20360939)
- [Diethylnitrosamine co-treated with caffeic acid phenethyl ester] results in decreased expression of NDUFA10L1 mRNA (PMID 20360939)
- [Diethylnitrosamine co-treated with caffeic acid phenethyl ester] results in decreased expression of NEO1 mRNA (PMID 20360939)
- caffeic acid phenethyl ester inhibits the reaction [Carrageenan results in decreased expression of NFE2L2 mRNA] (PMID 34789018)
- [Diethylnitrosamine co-treated with caffeic acid phenethyl ester] results in decreased expression of NFIA mRNA (PMID 20360939)
- caffeic acid phenethyl ester inhibits the reaction [Carrageenan results in increased expression of NFKB1 mRNA] (PMID 34789018)
- caffeic acid phenethyl ester inhibits the reaction [Diethylnitrosamine results in increased expression of NFYA mRNA] (PMID 20360939)
- NGFR protein affects the susceptibility to caffeic acid phenethyl ester (PMID 20836997)
- NGFR protein affects the susceptibility to [caffeic acid phenethyl ester results in increased expression of RHOB protein] (PMID 20836997)
- NGFR protein affects the susceptibility to [caffeic acid phenethyl ester results in increased expression of S100B protein] (PMID 20836997)
- [Diethylnitrosamine co-treated with caffeic acid phenethyl ester] results in decreased expression of NOG mRNA (PMID 20360939)
- caffeic acid phenethyl ester inhibits the reaction [Carrageenan results in increased expression of NOS2 mRNA] (PMID 34789018)
- [Diethylnitrosamine co-treated with caffeic acid phenethyl ester] results in decreased expression of NOTCH2 mRNA (PMID 20360939)
- [Diethylnitrosamine co-treated with caffeic acid phenethyl ester] results in decreased expression of NRTN mRNA (PMID 20360939)
- [Diethylnitrosamine co-treated with caffeic acid phenethyl ester] results in increased expression of NUP88 mRNA (PMID 20360939)
- [Diethylnitrosamine co-treated with caffeic acid phenethyl ester] results in decreased expression of ODF1 mRNA (PMID 20360939)
- [Diethylnitrosamine co-treated with caffeic acid phenethyl ester] results in increased expression of OLIG1 mRNA (PMID 20360939)
- [Diethylnitrosamine co-treated with caffeic acid phenethyl ester] results in decreased expression of OPA1 mRNA (PMID 20360939)
- [Diethylnitrosamine co-treated with caffeic acid phenethyl ester] results in decreased expression of PARD3 mRNA (PMID 20360939)
- [Diethylnitrosamine co-treated with caffeic acid phenethyl ester] results in decreased expression of PCK1 mRNA (PMID 20360939)
- [Diethylnitrosamine co-treated with caffeic acid phenethyl ester] results in decreased expression of PCSK1N mRNA (PMID 20360939)
- caffeic acid phenethyl ester inhibits the reaction [Diethylnitrosamine results in increased expression of PCSK2 mRNA] (PMID 20360939)
- [Diethylnitrosamine co-treated with caffeic acid phenethyl ester] results in increased expression of PCSK6 mRNA (PMID 20360939)
- [Diethylnitrosamine co-treated with caffeic acid phenethyl ester] results in increased expression of PDGFRB mRNA (PMID 20360939)
- [Diethylnitrosamine co-treated with caffeic acid phenethyl ester] results in decreased expression of PER3 mRNA (PMID 20360939)
- [Diethylnitrosamine co-treated with caffeic acid phenethyl ester] results in decreased expression of PFKP mRNA (PMID 20360939)
- caffeic acid phenethyl ester inhibits the reaction [Diethylnitrosamine results in decreased expression of PHKG2 mRNA] (PMID 20360939)
- [Diethylnitrosamine co-treated with caffeic acid phenethyl ester] results in decreased expression of PIAS2 mRNA (PMID 20360939)
- [Diethylnitrosamine co-treated with caffeic acid phenethyl ester] results in decreased expression of PLCG1 mRNA (PMID 20360939)
- [Diethylnitrosamine co-treated with caffeic acid phenethyl ester] results in decreased expression of PLEKHA5 mRNA (PMID 20360939)
- caffeic acid phenethyl ester inhibits the reaction [Diethylnitrosamine results in increased expression of POLD1 mRNA] (PMID 20360939)
- [Diethylnitrosamine co-treated with caffeic acid phenethyl ester] results in decreased expression of POLG mRNA (PMID 20360939)
- [Diethylnitrosamine co-treated with caffeic acid phenethyl ester] results in decreased expression of PPP2R2A mRNA (PMID 20360939)
- [Diethylnitrosamine co-treated with caffeic acid phenethyl ester] results in decreased expression of PPP4C mRNA (PMID 20360939)
- [Diethylnitrosamine co-treated with caffeic acid phenethyl ester] results in decreased expression of PREP mRNA (PMID 20360939)
- [Diethylnitrosamine co-treated with caffeic acid phenethyl ester] results in decreased expression of PRKACA mRNA (PMID 20360939)
- [Diethylnitrosamine co-treated with caffeic acid phenethyl ester] results in decreased expression of PRKAR2A mRNA (PMID 20360939)
- [Diethylnitrosamine co-treated with caffeic acid phenethyl ester] results in decreased expression of PRKCE mRNA (PMID 20360939)
- caffeic acid phenethyl ester inhibits the reaction [Diethylnitrosamine results in increased expression of PROK2 mRNA] (PMID 20360939)
- [Diethylnitrosamine co-treated with caffeic acid phenethyl ester] results in increased expression of PROM1 mRNA (PMID 20360939)
- [Diethylnitrosamine co-treated with caffeic acid phenethyl ester] results in decreased expression of PRSS12 mRNA (PMID 20360939)
- [Diethylnitrosamine co-treated with caffeic acid phenethyl ester] results in decreased expression of PRSS3 mRNA (PMID 20360939)
- [Diethylnitrosamine co-treated with caffeic acid phenethyl ester] results in decreased expression of PSMA7 mRNA (PMID 20360939)
- caffeic acid phenethyl ester inhibits the reaction [Carrageenan results in increased expression of PTGS2 mRNA] (PMID 34789018)
- [Diethylnitrosamine co-treated with caffeic acid phenethyl ester] results in increased expression of PTPN1 mRNA (PMID 20360939)
- [Diethylnitrosamine co-treated with caffeic acid phenethyl ester] results in decreased expression of PZP mRNA (PMID 20360939)
- [Diethylnitrosamine co-treated with caffeic acid phenethyl ester] results in decreased expression of RAMP1 mRNA (PMID 20360939)
- [Diethylnitrosamine co-treated with caffeic acid phenethyl ester] results in increased expression of RCAN1 mRNA (PMID 20360939)
- caffeic acid phenethyl ester inhibits the reaction [Carrageenan results in increased expression of RELA protein] (PMID 34789018)
- [Diethylnitrosamine co-treated with caffeic acid phenethyl ester] results in decreased expression of REM2 mRNA (PMID 20360939)
- [Diethylnitrosamine co-treated with caffeic acid phenethyl ester] results in decreased expression of RET mRNA (PMID 20360939)
- [Diethylnitrosamine co-treated with caffeic acid phenethyl ester] results in decreased expression of RFC1 mRNA (PMID 20360939)
- [Diethylnitrosamine co-treated with caffeic acid phenethyl ester] results in decreased expression of RGS6 mRNA (PMID 20360939)
- [Diethylnitrosamine co-treated with caffeic acid phenethyl ester] results in decreased expression of RPE65 mRNA (PMID 20360939)
- [Diethylnitrosamine co-treated with caffeic acid phenethyl ester] results in decreased expression of RPH3A mRNA (PMID 20360939)
- caffeic acid phenethyl ester inhibits the reaction [Diethylnitrosamine results in increased expression of RPL26 mRNA] (PMID 20360939)
- [Diethylnitrosamine co-treated with caffeic acid phenethyl ester] results in decreased expression of RPS3A mRNA (PMID 20360939)
- [Diethylnitrosamine co-treated with caffeic acid phenethyl ester] results in decreased expression of RPS9 mRNA (PMID 20360939)
- [Diethylnitrosamine co-treated with caffeic acid phenethyl ester] results in decreased expression of RT1-A3 mRNA (PMID 20360939)
- [Diethylnitrosamine co-treated with caffeic acid phenethyl ester] results in decreased expression of RT1-N1 mRNA (PMID 20360939)
- [Diethylnitrosamine co-treated with caffeic acid phenethyl ester] results in decreased expression of RT1-S3 mRNA (PMID 20360939)
- [Diethylnitrosamine co-treated with caffeic acid phenethyl ester] results in increased expression of RT1-S3 mRNA (PMID 20360939)
- caffeic acid phenethyl ester inhibits the reaction [Dexamethasone results in decreased expression of RUNX2 protein] (PMID 28363435)
- [Diethylnitrosamine co-treated with caffeic acid phenethyl ester] results in decreased expression of SCAPER mRNA (PMID 20360939)
- caffeic acid phenethyl ester inhibits the reaction [Diethylnitrosamine results in decreased expression of SCD1 mRNA] (PMID 20360939)
- caffeic acid phenethyl ester inhibits the reaction [Diethylnitrosamine results in increased expression of SCNN1G mRNA] (PMID 20360939)
- [Diethylnitrosamine co-treated with caffeic acid phenethyl ester] results in increased expression of SDC4 mRNA (PMID 20360939)
- [Diethylnitrosamine co-treated with caffeic acid phenethyl ester] results in decreased expression of SDS mRNA (PMID 20360939)
- [Diethylnitrosamine co-treated with caffeic acid phenethyl ester] results in decreased expression of SERPINA3K mRNA (PMID 20360939)
- [Diethylnitrosamine co-treated with caffeic acid phenethyl ester] results in decreased expression of SERPINB2 mRNA (PMID 20360939)
- [Diethylnitrosamine co-treated with caffeic acid phenethyl ester] results in decreased expression of SERPINB5 mRNA (PMID 20360939)
- [Diethylnitrosamine co-treated with caffeic acid phenethyl ester] results in decreased expression of SERPINF1 mRNA (PMID 20360939)
- [Diethylnitrosamine co-treated with caffeic acid phenethyl ester] results in decreased expression of SIRT2 mRNA (PMID 20360939)
- [Diethylnitrosamine co-treated with caffeic acid phenethyl ester] results in decreased expression of SLC12A8 mRNA (PMID 20360939)
- [Diethylnitrosamine co-treated with caffeic acid phenethyl ester] results in decreased expression of SLC14A2 mRNA (PMID 20360939)
- caffeic acid phenethyl ester inhibits the reaction [Diethylnitrosamine results in decreased expression of SLC17A8 mRNA] (PMID 20360939)
- [Diethylnitrosamine co-treated with caffeic acid phenethyl ester] results in decreased expression of SLC1A1 mRNA (PMID 20360939)
- [Diethylnitrosamine co-treated with caffeic acid phenethyl ester] results in decreased expression of SLC1A5 mRNA (PMID 20360939)
- [Diethylnitrosamine co-treated with caffeic acid phenethyl ester] results in decreased expression of SLC38A2 mRNA (PMID 20360939)
- [Diethylnitrosamine co-treated with caffeic acid phenethyl ester] results in decreased expression of SLC45A1 mRNA (PMID 20360939)
- caffeic acid phenethyl ester inhibits the reaction [Diethylnitrosamine results in decreased expression of SLC4A2 mRNA] (PMID 20360939)
- [Diethylnitrosamine co-treated with caffeic acid phenethyl ester] results in decreased expression of SLC6A9 mRNA (PMID 20360939)
- [Diethylnitrosamine co-treated with caffeic acid phenethyl ester] results in increased expression of SND1 mRNA (PMID 20360939)
- [Diethylnitrosamine co-treated with caffeic acid phenethyl ester] results in decreased expression of SOAT1 mRNA (PMID 20360939)
- [Diethylnitrosamine co-treated with caffeic acid phenethyl ester] results in decreased expression of SOX10 mRNA (PMID 20360939)
- [Diethylnitrosamine co-treated with caffeic acid phenethyl ester] results in decreased expression of SPA17 mRNA (PMID 20360939)
- [Diethylnitrosamine co-treated with caffeic acid phenethyl ester] results in decreased expression of SPHK1 mRNA (PMID 20360939)
- caffeic acid phenethyl ester inhibits the reaction [Carrageenan results in increased expression of STAT3 mRNA] (PMID 34789018)
- [Diethylnitrosamine co-treated with caffeic acid phenethyl ester] results in decreased expression of STRN mRNA (PMID 20360939)
- [Diethylnitrosamine co-treated with caffeic acid phenethyl ester] results in decreased expression of STX2 mRNA (PMID 20360939)
- [Diethylnitrosamine co-treated with caffeic acid phenethyl ester] results in decreased expression of SULT2A6 mRNA (PMID 20360939)
- [Diethylnitrosamine co-treated with caffeic acid phenethyl ester] results in increased expression of TEC mRNA (PMID 20360939)
- [Diethylnitrosamine co-treated with caffeic acid phenethyl ester] results in increased expression of TG mRNA (PMID 20360939)
- [Diethylnitrosamine co-treated with caffeic acid phenethyl ester] results in increased expression of TGM4 mRNA (PMID 20360939)
- [Diethylnitrosamine co-treated with caffeic acid phenethyl ester] results in decreased expression of TH mRNA (PMID 20360939)
- [Diethylnitrosamine co-treated with caffeic acid phenethyl ester] results in decreased expression of TK1 mRNA (PMID 20360939)
- [Diethylnitrosamine co-treated with caffeic acid phenethyl ester] results in decreased expression of TKT mRNA (PMID 20360939)
- caffeic acid phenethyl ester inhibits the reaction [Diethylnitrosamine results in increased expression of TMOD2 mRNA] (PMID 20360939)
- caffeic acid phenethyl ester inhibits the reaction [Carrageenan results in increased expression of TNF mRNA] (PMID 34789018)
- caffeic acid phenethyl ester inhibits the reaction [Carrageenan results in increased expression of TNF protein] (PMID 34789018)
- caffeic acid phenethyl ester inhibits the reaction [Fructose results in increased expression of TNF protein] (PMID 24508943)
- caffeic acid phenethyl ester inhibits the reaction [Lipopolysaccharides results in increased expression of TNF protein] (PMID 21472898)
- caffeic acid phenethyl ester inhibits the reaction [Streptozocin results in increased expression of TNF protein] (PMID 24508943)
- caffeic acid phenethyl ester inhibits the reaction [Dexamethasone results in decreased expression of TNFRSF11B mRNA] (PMID 28363435)
- caffeic acid phenethyl ester inhibits the reaction [Dexamethasone results in increased expression of TNFSF11 mRNA] (PMID 28363435)
- caffeic acid phenethyl ester inhibits the reaction [Diethylnitrosamine results in increased expression of TNNT1 mRNA] (PMID 20360939)
- caffeic acid phenethyl ester inhibits the reaction [Diethylnitrosamine results in decreased expression of TP53 mRNA] (PMID 20360939)
- [Diethylnitrosamine co-treated with caffeic acid phenethyl ester] results in increased expression of TRIM17 mRNA (PMID 20360939)
- [Diethylnitrosamine co-treated with caffeic acid phenethyl ester] results in decreased expression of TTN mRNA (PMID 20360939)
- [Diethylnitrosamine co-treated with caffeic acid phenethyl ester] results in decreased expression of TXNL1 mRNA (PMID 20360939)
- [Diethylnitrosamine co-treated with caffeic acid phenethyl ester] results in decreased expression of VAMP8 mRNA (PMID 20360939)
- [Diethylnitrosamine co-treated with caffeic acid phenethyl ester] results in decreased expression of VCPIP1 mRNA (PMID 20360939)
- [Diethylnitrosamine co-treated with caffeic acid phenethyl ester] results in decreased expression of VTN mRNA (PMID 20360939)
- [Diethylnitrosamine co-treated with caffeic acid phenethyl ester] results in decreased expression of VWF mRNA (PMID 20360939)
- [Diethylnitrosamine co-treated with caffeic acid phenethyl ester] results in decreased expression of WRNIP1 mRNA (PMID 20360939)
- [Diethylnitrosamine co-treated with caffeic acid phenethyl ester] results in decreased expression of XRCC5 mRNA (PMID 20360939)
- [Diethylnitrosamine co-treated with caffeic acid phenethyl ester] results in decreased expression of YBX3 mRNA (PMID 20360939)
- caffeic acid phenethyl ester inhibits the reaction [Diethylnitrosamine results in decreased expression of YY1 mRNA] (PMID 20360939)
- [Diethylnitrosamine co-treated with caffeic acid phenethyl ester] results in decreased expression of ZFP180 mRNA (PMID 20360939)
- caffeic acid phenethyl ester inhibits the reaction [Diethylnitrosamine results in increased expression of ZFP37 mRNA] (PMID 20360939)
- [Diethylnitrosamine co-treated with caffeic acid phenethyl ester] results in decreased expression of ZFP384 mRNA (PMID 20360939)
- [Diethylnitrosamine co-treated with caffeic acid phenethyl ester] results in decreased expression of ZHX1 mRNA (PMID 20360939)
- [Diethylnitrosamine co-treated with caffeic acid phenethyl ester] results in decreased expression of ZNF394 mRNA (PMID 20360939)

Effects on cell and tissue processes:
- caffeic acid phenethyl ester inhibits the reaction [Dexamethasone results in increased activation of protein kinase B activity], in Femur (PMID 28363435)
- caffeic acid phenethyl ester inhibits the reaction [Dichlorvos results in increased apoptotic process], in Liver (PMID 27365043)
- [soybean oil, phospholipid emulsion co-treated with caffeic acid phenethyl ester] inhibits the reaction [Dichlorvos results in increased apoptotic process], in Liver (PMID 27365043)
- caffeic acid phenethyl ester inhibits the reaction [Dexamethasone results in decreased bone growth], in Femur (PMID 28363435)
- caffeic acid phenethyl ester inhibits the reaction [[Carrageenan affects cholesterol metabolic process] which results in increased abundance of Cholesterol Esters], in Foot (PMID 34789018)
- caffeic acid phenethyl ester inhibits the reaction [[Carrageenan affects homeostasis of number of cells] which results in decreased erythrocyte homeostasis], in Blood, Erythrocytes (PMID 34789018)
- caffeic acid phenethyl ester inhibits the reaction [[Carrageenan affects glutathione metabolic process] which results in decreased abundance of Glutathione], in Foot (PMID 34789018)
- caffeic acid phenethyl ester inhibits the reaction [Dexamethasone affects glutathione metabolic process], in Femur (PMID 28363435)
- caffeic acid phenethyl ester inhibits the reaction [[Dexamethasone affects glutathione metabolic process] which results in decreased abundance of Glutathione], in Femur (PMID 28363435)
- caffeic acid phenethyl ester inhibits the reaction [Carrageenan results in decreased glutathione peroxidase activity], in Foot (PMID 34789018)
- caffeic acid phenethyl ester inhibits the reaction [Carrageenan results in increased heat generation], in Foot (PMID 34789018)
- caffeic acid phenethyl ester inhibits the reaction [Carrageenan affects hemoglobin metabolic process], in Blood (PMID 34789018)
- caffeic acid phenethyl ester inhibits the reaction [[Carrageenan affects homeostasis of number of cells] which affects neutrophil homeostasis], in Blood, Neutrophils (PMID 34789018)
- caffeic acid phenethyl ester inhibits the reaction [[Carrageenan affects homeostasis of number of cells] which affects platelet formation], in Blood Platelets (PMID 34789018)
- caffeic acid phenethyl ester inhibits the reaction [[Carrageenan affects homeostasis of number of cells] which results in increased leukocyte homeostasis], in Blood, Leukocytes (PMID 34789018)
- caffeic acid phenethyl ester inhibits the reaction [Carrageenan results in increased inflammatory response], in Foot (PMID 34789018)
- caffeic acid phenethyl ester inhibits the reaction [[Carrageenan results in increased lipid oxidation] which results in increased abundance of Malondialdehyde], in Foot (PMID 34789018)
- caffeic acid phenethyl ester inhibits the reaction [Dexamethasone results in increased lipid oxidation], in Femur (PMID 28363435)
- caffeic acid phenethyl ester inhibits the reaction [[Dexamethasone results in increased lipid oxidation] which results in increased abundance of Malondialdehyde], in Femur (PMID 28363435)
- caffeic acid phenethyl ester inhibits the reaction [Carrageenan results in decreased locomotion involved in locomotory behavior], in Foot (PMID 34789018)
- caffeic acid phenethyl ester results in decreased membrane lipid catabolic process, in Brain (PMID 12910483)
- caffeic acid phenethyl ester inhibits the reaction [[Diethylnitrosamine co-treated with 2-Acetylaminofluorene] results in increased positive regulation of I-kappaB phosphorylation], in Liver (PMID 18404532)
- caffeic acid phenethyl ester inhibits the reaction [[Diethylnitrosamine co-treated with 2-Acetylaminofluorene] results in increased positive regulation of NF-kappaB transcription factor activity], in Liver (PMID 18404532)
- caffeic acid phenethyl ester inhibits the reaction [[Diethylnitrosamine co-treated with 2-Acetylaminofluorene] results in increased positive regulation of NIK/NF-kappaB signaling], in Liver (PMID 18404532)
- caffeic acid phenethyl ester inhibits the reaction [[[Diethylnitrosamine co-treated with 2-Acetylaminofluorene] results in increased positive regulation of NIK/NF-kappaB signaling] which affects the localization of RELA protein], in Liver (PMID 18404532)
- caffeic acid phenethyl ester inhibits the reaction [Dexamethasone results in decreased positive regulation of osteoblast differentiation], in Femur (PMID 28363435)
- caffeic acid phenethyl ester inhibits the reaction [Dexamethasone results in increased positive regulation of osteoclast differentiation], in Femur (PMID 28363435)
- caffeic acid phenethyl ester inhibits the reaction [Dexamethasone results in decreased positive regulation of superoxide dismutase activity], in Femur (PMID 28363435)
- caffeic acid phenethyl ester inhibits the reaction [Carrageenan results in decreased superoxide metabolic process], in Foot (PMID 34789018)
- caffeic acid phenethyl ester inhibits the reaction [[Carrageenan affects triglyceride metabolic process] which results in decreased abundance of Triglycerides], in Foot (PMID 34789018)
